Pathway figure: Biomarkers in early detection of gastric cancer
Paper: Potential biomarkers in early detection of gastric cancer. Supreet Kaur, et al. Front Pharmacol. 2025;16(NA). PMC12615421, F5
Automatic matches of the figure's words to Homo sapiens gene names (unchecked): SLC1A5, SLC38A2, SLC38A1, MTOR, RPTOR, ATP8A2, GLS, GLS2, GLUD1, GPT2

Caption: Glutamine metabolism pathway in GC
